# potassium-activated aldehyde dehydrogenase, mitochondrial (NADP-dependent glyceraldehyde-3-phosphate dehydrogenase, ALDH11A3, UniProt Q1WIQ6)

Organism: Arabidopsis thaliana
EC: 1.2.1.9

## Function
Important as a means of generating NADPH for biosynthetic reactions.

## Reactions catalysed
Acetaldehyde + Coenzyme A + NAD => NADH + Hydrogen Ion + Acetyl-CoA